Activation, Transforming Growth Factor beta pathway leads to Increase, Differentiation of fibroblasts
Key event relationship 1652, AOP-Wiki
Upstream event: Activation, Transforming Growth Factor beta pathway
Downstream event: Increase, Differentiation of fibroblasts

Part of:
- Latent Transforming Growth Factor beta1 activation leads to pulmonary fibrosis (AOP 241)